Type: peptide

Targets:
- OT receptor [OXTR] (agonist, full agonist; pKi 8.3; human; PMID 15084136)
- V1A receptor [AVPR1A] (agonist, full agonist; pKi 8.4; human; PMID 12446593, 15084136)
- V1B receptor [AVPR1B] (agonist, full agonist; pKi 8.2-9.4; human; PMID 9884074, 12446593, 15084136)
- V2 receptor [AVPR2] (agonist, full agonist; pKi 8.3; human; PMID 12446593, 15084136)

Ligand: dAVP